# (3R)-3-Hydroxybutanoyl-[acyl-carrier protein]
KEGG compound C04618
Also called: (R)-3-Hydroxybutanoyl-[acyl-carrier protein]

Properties:
Formula: C4H7O2SR

Reactions:
(3R)-3-Hydroxybutanoyl-[acyl-carrier protein] <=> But-2-enoyl-[acyl-carrier protein] + H2O (R04428, EC 2.3.1.85, 2.3.1.86)
(3R)-3-Hydroxybutanoyl-[acyl-carrier protein] + NADP+ <=> Acetoacetyl-[acp] + NADPH + H+ (R04533, EC 1.1.1.100, 2.3.1.85)

Pathways:
Fatty acid biosynthesis (map00061)
Metabolic pathways (map01100)
Fatty acid metabolism (map01212)

Modules:
Fatty acid biosynthesis, elongation (M00083)

Classification:
Lipids > FA  Fatty acyls > FA07 Fatty esters > FA0706 Fatty acyl ACPs

Comment:
Generic compound in reaction hierarchy

Cross-references:
PubChem: 7208
